# TAFA signalling
Organism: Homo sapiens
Source: CellChatDB v2

Ligand -> receptor pairs (+ joins subunits):
TAFA4 -> FPR1 (secreted signaling; PMID 35712659)

Ligand-side genes: TAFA4 (Chemokine-like protein TAFA-4)
Receptor genes: FPR1 (N-formyl peptide receptor 1)